EC 3.4.11.26: intermediate cleaving peptidase 55 (BRENDA)
Reaction: The enzyme cleaves the Pro36-Pro37 bond of cysteine desulfurase (EC 2.8.1.7) removing three amino acid residues (Tyr-Ser-Pro) from the N-terminus after cleavage by mitochondrial processing peptidase.
Class: Hydrolases > Acting on peptide bonds (peptidases) > Aminopeptidases
Synonyms: Icp55, YER078c

Voegtle, F.N.; Wortelkamp, S.; Zahedi, R.P.; Becker, D.; Leidhold, C.; Gevaert, K.; Kellermann, J.; Voos, W.; Sickmann, A.; Pfanner, N.; Meisinger, C. Global analysis of the mitochondrial N-proteome identifies a processing peptidase critical for protein stability (2009), Cell, 139, 428-439.
Organisms: Saccharomyces cerevisiae
Protein: ICP55 (P40051)
Natural substrates and products: Icp55 is critical for stabilization of the mitochondrial proteome. Icp55 removes an amino acid from a characteristic set of N-termini of preprotein intermediates generated by mitochondrial processing peptidase. Thereby Icp55 converts instable intermediates into stable proteins
Substrates and products: global analysis of the N-proteome of yeast mitochondria, revealing the N-termini of 615 different proteins. The N-proteome of icp55DELTA mitochondria yielded proteins whose N-terminus differs by one residue from the mature N-terminus of wild-type mitochondria. Icp55 cleaves between the last amino acid of the presequence (tyrosine, leucine or phenylalanine) and the first residue of the mature protein, preferentially serine, alanine and threonine. The most frequent residue tyrosine is efficiently removed by Icp55 and thus is the best substrate of Icp55. The efficiency of cleavage is lower for leucine and phenylalanine
Function: malfunction (icp55DELTA cells are defective in growth on nonfermentable medium at elevated temperature (37°C)); physiological function (Icp55 is critical for stabilization of the mitochondrial proteome. The cleavage by Icp55 stabilizes the substrate proteins by removing destabilizing amino acids)
Localisation: mitochondrion (Icp55 behaves like a protein that is peripherally attached to the mitochondrial inner membrane from the matrix side)
Molecular weight: 55000 Da
Names used: Icp55; YER078c

Naamati, A.; Regev-Rudzki, N.; Galperin, S.; Lill, R.; Pines, O. Dual targeting of Nfs1 and discovery of its novel processing enzyme, Icp55 (2009), J. BIOL. CHEM., 284, 30200-30208.
Organisms: Saccharomyces cerevisiae
Protein: ICP55 (P40051)
Natural substrates and products: Tyr-Ser-Pro-Nfs1 + H2O -> Nfs1 + Tyr-Ser-Pro (the enzyme is involved in the processing pathway of yeast Nfs1 during its translocation into the mitochondrial matrix. Nfs1 from Saccharomyces cerevisiae undergoes two steps of proteolytic processing: first the mitochondrial processing peptidase (MPP) cleaves the precursor between Phe33 and Tyr34. Then Icp55 cleaves between Pro36 and Pro37 removing three amino acids residues (Tyr-Ser-Pro))
Substrates and products: Tyr-Ser-Pro-Nfs1 + H2O -> Nfs1 + Tyr-Ser-Pro (the enzyme is involved in the processing pathway of yeast Nfs1 during its translocation into the mitochondrial matrix. Nfs1 from Saccharomyces cerevisiae undergoes two steps of proteolytic processing: first the mitochondrial processing peptidase (MPP) cleaves the precursor between Phe33 and Tyr34. Then Icp55 cleaves between Pro36 and Pro37 removing three amino acids residues (Tyr-Ser-Pro). In the absence of Nfs1 processing by mitochondrial processing peptidase (MPP), the Nfs1 precursor is not cleaved by Icp55. The two prolines are of importance for the Icp55 cleavage reaction, because the replacement of a single proline changes the specificity to a new cleavage site without eliminating the cleavage reaction per se)
Function: malfunction (Nfs1 purified from the knockout strain, DELTAip55, detected three additional amino acids (Tyr-Ser-Pro), at the N-terminus of Nfs1)
Localisation: mitochondrion; nucleus
Names used: Icp55

Venne, A.S.; Voegtle, F.N.; Meisinger, C.; Sickmann, A.; Zahedi, R.P. Novel highly sensitive, specific, and straightforward strategy for comprehensive N-terminal proteomics reveals unknown substrates of the mitochondrial peptidase Icp55 (2013), J. Proteome Res., 12, 3823-3830.
Organisms: Saccharomyces cerevisiae
Substrates and products: Isa2 + H2O -> ? (product: substrate is likely processed by isoform Icp55 in two consecutive steps, in which Icp55 removes two destabilizing amino acids: first Phe and then in a second round of processing Tyr, resulting in the mature stable protein); identification of 36 substrates utilizing charge-based fractional diagonal chromatography, enabling the differential quantitation of 1459 nonredundant N-terminal peptides between two Saccharomyces cerevisiae samples within 10 h of LC-MS, starting from only 50 microg of protein per condition and analyzing only 40% of the obtained fractions
Localisation: mitochondrion
Application: analysis (identification of 36 substrates utilizing charge-based fractional diagonal chromatography, enabling the differential quantitation of 1459 nonredundant N-terminal peptides between two Saccharomyces cerevisiae samples within 10 h of LC-MS, starting from only 50 microg of protein per condition and analyzing only 40% of the obtained fractions)
Names used: Icp55

Singh, R.; Goyal, V.D.; Kumar, A.; Sabharwal, N.S.; Makde, R.D. Crystal structures and biochemical analyses of intermediate cleavage peptidase role of dynamics in enzymatic function (2019), FEBS Lett., 593, 443-454 .
Organisms: Saccharomyces cerevisiae, Saccharomyces cerevisiae ATCC 204508
Protein: ICP55 (P40051) [Saccharomyces cerevisiae, Saccharomyces cerevisiae ATCC 204508]
Substrates and products: Met-Pro-Ala + H2O -> Met + Pro-Ala [Saccharomyces cerevisiae]; residue Tyr is preferred at P1 position. The enzyme additionally displays Xaa-Pro aminopeptidase activity in vitro [Saccharomyces cerevisiae, Saccharomyces cerevisiae ATCC 204508]; the enzyme is active towards substrates with proline at P1' position (M-/-PA and Y-/-PA). Icp55 cleaves off bulky residues from N-termini of proteins. Active towards substrates Y-/-AA, Y-/-TA and Y-/-SA [Saccharomyces cerevisiae]; Tyr-Ala-Ala + H2O -> Tyr + Ala-Ala [Saccharomyces cerevisiae]; Tyr-Pro-Ala + H2O -> Tyr + Pro-Ala [Saccharomyces cerevisiae]; Tyr-Ser-Ala + H2O -> Tyr + Ser-Ala [Saccharomyces cerevisiae]; Tyr-Thr-Ala + H2O -> Tyr + Thr-Ala [Saccharomyces cerevisiae]
Metals and ions: Mn2+ (reducing concentration of Mn2+ in reaction buffer from 1 mM to 6 microM reduces the activity of the enzyme by about 60%) [Saccharomyces cerevisiae]; Mn2+ (the activity of the enzyme depends critically on the presence of Mn2+. Reducing concentration of Mn2+ in reaction buffer from 1 mM to 0.006 mM reduces the activity of the enzyme by about 60%. Other divalent metal ions (Mg2+, Ca2+, Co2+, Ni2+ and Zn2+) fail to fully restore activity of the enzyme) [Saccharomyces cerevisiae]; not activating: Mg2+, Ca2+, Co2+, Ni2+, Zn2+ [Saccharomyces cerevisiae]
Inhibitors (-): apstatin (crystal data in complex with apstatin) [Saccharomyces cerevisiae]; EDTA (complete loss of activity) [Saccharomyces cerevisiae]; Tyr-Ala-Ala [Saccharomyces cerevisiae]
Ki: 5 mM for Tyr-Ala-Ala (pH 7.5, 40°C) [Saccharomyces cerevisiae]
KM: 0.72 mM for Tyr-Ala-Ala (pH 7.5, 40°C) [Saccharomyces cerevisiae]; 1.8 mM for Tyr-Pro-Ala (pH 7.5, 40°C) [Saccharomyces cerevisiae]; 2 mM for Met-Pro-Ala (pH 7.5, 40°C) [Saccharomyces cerevisiae]
kcat: 1.4 s-1 for Tyr-Ala-Ala (pH 7.5, 40°C) [Saccharomyces cerevisiae]; 14 s-1 for Tyr-Pro-Ala (pH 7.5, 40°C) [Saccharomyces cerevisiae]; 25.7 s-1 for Met-Pro-Ala (pH 7.5, 40°C) [Saccharomyces cerevisiae]
kcat/KM: 1.94 mM-1 s-1 for Tyr-Ala-Ala (pH 7.5, 40°C) [Saccharomyces cerevisiae]; 7.78 mM-1 s-1 for Tyr-Pro-Ala (pH 7.5, 40°C) [Saccharomyces cerevisiae]; 12.8 mM-1 s-1 for Met-Pro-Ala (pH 7.5, 40°C) [Saccharomyces cerevisiae]
Variants: Y284D (mutation of a conserved Tyr284 residue located at hinge helix that interacts with its counterpart across the dimer interface. Mutant is a monomer) [Saccharomyces cerevisiae]
Subunits: dimer (2 * 52000, gel filtration, the enzyme exists in a rapid equilibrium between monomer and dimer. The dimer, not monomer, is the active species of the enzyme with loop dynamics at the dimer interface playing an important role in activity. Dynamics of Icp55 protein between two conformations of dimer are found to be important for activity of the enzyme) [Saccharomyces cerevisiae]; monomer (1 * 52000, the enzyme exists in a rapid equilibrium between monomer and dimer. The dimer, not monomer, is the active species of the enzyme) [Saccharomyces cerevisiae]; monomer (and dimer, 1 * 58000 and 2 * 58000, calculated from sequence) [Saccharomyces cerevisiae]
Molecular weight: 53000 Da (and 106000, gel filtration, truncated variant lacking 42 N-terminal amino acids) [Saccharomyces cerevisiae]; 106000 Da (dimer, gel filtration) [Saccharomyces cerevisiae]; 106000 Da (and 53000, gel filtration, truncated variant lacking 42 N-terminal amino acids) [Saccharomyces cerevisiae]
pH optimum: 7.5 (assay at) [Saccharomyces cerevisiae]
Temperature optimum: 40 °C (assay at) [Saccharomyces cerevisiae]
Crystal structure: free enzyme and in complex with inhibitor apstatin. The enzyme exists in a rapid equilibrium between monomer and dimer. The dimer, and not the monomer, is the active species with loop dynamics at the dimer interface playing an important role in activity [Saccharomyces cerevisiae]; oil microbatch method [Saccharomyces cerevisiae]
Cloning: expression in Escherichia coli BL21(DE3). Full-length Icp55 construct can not be expressed in the soluble fraction. Two truncated versions, Icp55t1 with 42 amino acid N-terminal truncation and Icp55t2 with 57 amino acid N-terminal truncation, are successfully expressed in soluble forms. All activity assays for Icp55 are reported for Icp55t1 construct [Saccharomyces cerevisiae]
Names used: Icp55 [Saccharomyces cerevisiae]

Carrie, C.; Venne, A.S.; Zahedi, R.P.; Soll, J. Identification of cleavage sites and substrate proteins for two mitochondrial intermediate peptidases in Arabidopsis thaliana (2015), J. Exp. Bot., 66, 2691-2708 .
Organisms: Arabidopsis thaliana
Protein: ICP55 (F4HZG9) (presence of transcripts ICP55.1 and ICP55.2)
Substrates and products: FSTPSDLDSELTR + H2O -> STPSDLDSELTR + Phe (N-terminal peptide of protein Oxa1); FTSEAAADGGQDQILSR + H2O -> TSEAAADGGQDQILSR + Phe (N-terminal peptide of mitochondrial acyl carrier protein 3); enzyme is able to remove N-terminal amino acids L, Y, I, F, C, M of mitochondrial proteins
Localisation: mitochondrion (transcript ICP55.1 is localized in the mitochondrion); nucleus (transcript ICP55.2 is localized in the nucleus)
Names used: At1g09300; Icp55

Huang, S.; Nelson, C.J.; Li, L.; Taylor, N.L.; Stroeher, E.; Peteriet, J.; Millar, A.H. Intermediate claevage peptidase55 modifies enzyme amino termini and alters protein stability in Arabidopsis mitochondria (2015), Plant Physiol., 168, 415-427 .
Organisms: Arabidopsis thaliana
Protein: ICP55 (F4HZG9)
Substrates and products: SSLPSEAVDEK + H2O -> SLPSEAVDEK + Ser (N-terminal peptide of protein At4g37930)
Function: physiological function (ICP55 is responsible for the removal of single N-terminal amino acids, and its action explained the -3 arginine processing motif of a number of mitochondrial proteins. ICP55 also removes single amino acids from mitochondrial proteins known to be cleaved at nonconserved arginine sites. Disruption of ICP55 alters mitochondrial protein stability in vitro and changes the protein turnover rate of selected proteins in vivo)
Localisation: mitochondrion